VPO1 signaling in vascular smooth muscle cell
VPO1 Modulates Vascular Smooth Muscle Cell Phenotypic Switch by Activating Extracellular Signal‐regulated Kinase 1/2 (ERK 1/2) in Abdominal Aortic Aneurysms. Huihui Peng, et al. J Am Heart Assoc. 2018 Sep 4;7(17):e010069. PMC6201418, F6

VPO1 signaling in vascular smooth muscle cell. VPO1 modulates vascular smooth muscle cell (VSMC) phenotypic switch through H2O2/VPO1/HOCl/ERK1/2 signaling pathway, which characterized by downregulation of SMC differentiation markers, such as SM‐22α, α‐SMA as well as an increase in migration. AAA indicates abdominal aortic aneurysm; HOCl, hypochlorous acid; KLF4, Krüppel‐like factor 4; p, phosphorylated; MMP‐2, matrix metalloproteinase‐2.

Text mining of the figure suggests these Homo sapiens genes: MAPK3, MAPK1, MMP2, KLF4
